Relations of Homo sapiens BFSP2-AS1 in Comparative Toxicogenomics Database, through Pathway Commons

BFSP2-AS1 is affected by aflatoxin B1 [PMID 30157460]; methotrexate [PMID 24449571].